PD 136450
Rattus norvegicus, Comparative Toxicogenomics Database, MeSH C077645

Interactions in context:
- PD 136450 inhibits the reaction [B 823-08 results in increased expression of CHGA mRNA] (PMID 7569754)
- PD 136450 inhibits the reaction [B 823-08 results in increased expression of HDC mRNA] (PMID 7569754)
